Category: PP-2B
Organism: Homo sapiens
Source: UniProt family, subfamily

Members (3):
- PPP3CA, PPP3CB, PPP3CC